Reaction: sulfite (CHEBI:17359) + water (CHEBI:15377) + 2 iron(3+) (CHEBI:29034) => sulfate (CHEBI:16189) + 2 iron(2+) (CHEBI:29033) + 2 hydron (CHEBI:15378)

Mechanism proposal 1 (rating 3 of 3): This protein requires both Heme and a molybdenum (VI) centre to be catalytically active. The sulfite substrate initiates a nucleophilic attack on one of the oxo ligands of the Mo(VI) centre, reducing the Mo to +4. This forms the sulfate product, which is displaced from the active site by water. Deprotonation of the new water ligand initiates the transfer of a single electron from the Mo centre to heme and then to an external electron acceptor. This occurs twice to regenerate the oxo ligand and Mo(VI) centre.
Step 1. Sulfite initiates a nucleophilic attack upon one of the oxo groups coordinated to the Mo(VI) centre in an addition reaction, resulting in a two electron reduction of the centre to Mo(IV). It seems very likely that only one of the two oxygen ligands is the catalytically labile oxygen, whereas the other oxygen cannot be attacked owing to steric hindrance in the active site of the enzyme [PMID:9242907].
Step 2. Water displaces the sulfate as a ligand to the Mo(IV) centre.
Step 3. Water deprotonates Tyr322, which deprotonates the Mo-bound water causing a single electron to be transferred from the Mo(IV) centre to Haem and thence to ferricyrochrome C.
Step 4. Water deprotonates Tyr322, which deprotonates the Mo-bound hydroxide causing a single electron to be transferred from the Mo(V) centre to Haem and thence to ferricyrochrome C and regenerating the cofactor.
Chemical components: bimolecular nucleophilic addition, native state of cofactor regenerated, intermediate terminated, overall product formed, bimolecular nucleophilic substitution, native state of enzyme regenerated, proton relay, decoordination from a metal ion, electron transfer, cofactor used, electron relay, coordination to a metal ion, overall reactant used, intermediate formation, proton transfer
References: (PMID:9242907); (PMID:12424234); (PMID:14567685); (PMID:18529001); (PMID:9428520); (PMID:14729666); (PMID:18496596); (PMID:12832761); (PMID:20666399); (PMID:24968320); (PMID:19226119); (PMID:22225516); (PMID:21322488); (PMID:16048997); (PMID:20356030); (PMID:22229742); (PMID:18959753); (PMID:22975842); (PMID:24957901); (PMID:29549261)

Catalytic residues:
- Cys185 (Cys185 in PDB 1sox chain A, CATH 3.90.420.10): metal ligand
- His40 (His40 in PDB 1sox chain A, CATH 3.10.120.10): metal ligand
- His65 (His65 in PDB 1sox chain A, CATH 3.10.120.10): metal ligand
- Arg138 (Arg138 in PDB 1sox chain A, CATH 3.90.420.10): steric role
- Tyr322 (Tyr322 in PDB 1sox chain A, CATH 3.90.420.10): hydrogen bond acceptor, hydrogen bond donor, proton acceptor, proton donor, proton relay

The enzyme is sulfite oxidase (EC 1.8.3.1), M-CSA entry 121. Reference protein: SUOX (P07850) of Gallus gallus (Chicken).
Sulfite oxidase (SO) catalyses the terminal reaction in the oxidative degradation of the sulfur-containing amino acids cysteine and methionine specifically the oxidation of sulfite to sulfate by the transfer of an oxygen to the lone pair of electrons on the substrate. It is a member of the molybdopterin oxidoreductase family of proteins that contain a single pterin cofactor ligated to Mo(VI) and two oxo ligands. SO also contains a heme b molecule which is part of the electron transfer pathway from the molybdenum centre to the final electron acceptor (in this case ferrocytochrome c).
